Dimethylallyl diphosphate biosynthesis in Pseudoalteromonas atlantica (strain T6c / ATCC BAA-1087)

Class: Isoprenoid biosynthesis

Sub-pathway: dimethylallyl diphosphate from (2E)-4-hydroxy-3-methylbutenyl diphosphate
Step 1 of 1: 4-hydroxy-3-methylbut-2-enyl diphosphate reductase, gene ispH (Patl_3175), UniProt Q15R07, EC 1.17.7.4
  isopentenyl diphosphate + 2 oxidized [2Fe-2S]-[ferredoxin] + H2O = (2E)-4-hydroxy-3-methylbut-2-enyl diphosphate + 2 reduced [2Fe-2S]-[ferredoxin] + 2 H(+) [RHEA:24488]
  dimethylallyl diphosphate + 2 oxidized [2Fe-2S]-[ferredoxin] + H2O = (2E)-4-hydroxy-3-methylbut-2-enyl diphosphate + 2 reduced [2Fe-2S]-[ferredoxin] + 2 H(+) [RHEA:24825]
  Cofactors: [4Fe-4S] cluster
  Function: Catalyzes the conversion of 1-hydroxy-2-methyl-2-(E)-butenyl 4-diphosphate (HMBPP) into a mixture of isopentenyl diphosphate (IPP) and dimethylallyl diphosphate (DMAPP). Acts in the terminal step of the DOXP/MEP pathway for isoprenoid precursor biosynthesis.
  Evidence for the pathway: by sequence model
